Pathway figure: p53 integrates multiple stress signals to induce a G1 arrest and inhibit mTORC1
Paper: Do p53 stress responses impact organismal aging?. Paul Hasty, et al. Transl Cancer Res. 2016 Dec;5(6):685-691. PMC6461382, Figure 1
Candidate Homo sapiens genes, from OCR of the figure and alias matching: RPTOR, MDM2, MTOR, TP53

Caption: p53 integrates multiple stress signals to induce a G1 arrest and inhibit mTORC1. Mitogenic signals induce a pro-growth pathway that enables G1 arrested cells to become senescent and exhibit a SASP. Cellular senescence prevents the cell from developing a cancer, but the SASP can alter the tissue microenvironment to fuel the development of cancer from non-senescent cells, promote tissue degeneration and reduce longevity.
